Possible Homo sapiens genes, matched automatically to the figure's text: KYNU

Caption: Chlamydia/host tryptophan cycle. Solid arrows indicate conversion by the enzyme in green on the arrow; dotted arrows show movement across membranes. Induction of increased levels of tryptophan dioxygenase by IFN-γ causes flux of the host pool of tryptophan into the kynurenine pathway, causing starvation of Chlamydia parasites for tryptophan. Starvation for tryptophan presumably derepresses the trpR-regulated operon of tryptophan biosynthesis (trpBDCEbEa kynU kprS) in C. psittaci. The host-pathway enzymes of interest are located in the cytosol or are located in the mitochondrial compartment. Genes of tryptophan biosynthesis are named in the order of the pathway steps, following the nomenclature used by Xie et al. [30]. Thus, trpAa and trpAb (absent in C. psittaci) encode the large (aminase) and small (glutamine-binding) subunits of anthranilate synthase, trpB encodes anthranilate phosphoribosyl transferase, trpC encodes phosphoribosyl-anthranilate isomerase, trpD encodes indoleglycerol phosphate synthase, and trpEa and trpEb encode the α and β subunits of tryptophan synthase, respectively. KynU encodes kynureninase. kprS (synonymous with prsA) encodes PRPP synthase. Orange arrows indicate induction of indoleamine 2,3-dioxygenase and nitric oxide synthase by IFN-γ. Blue lines indicate inhibition of the latter two enzymes by nitric oxide and 3-hydroxyanthranilate, respectively.
Paper: Dynamic diversity of the tryptophan pathway in chlamydiae: reductive evolution and a novel operon for tryptophan recapture. Gary Xie, et al. Genome Biol. 2002;3(9):research0051.1-research0051.17. PMC126876, F2
Pathway figure: Chlamydia/host tryptophan cycle
